EC 3.5.1.23: ceramidase (BRENDA) (part 7 of 10)
Reaction: a ceramide + H2O = a carboxylate + sphingosine
Variants in Rattus norvegicus: E757R (mutation has no effect on activity, subcellular localization of mutant CDase expressed in HEK-293 cells) [Tani 2004]; F756D (inactive mutant, subcellular localization of mutant CDase expressed in HEK-293 cells) [Tani 2004]; F756I (mutation has little effect on activity, subcellular localization of mutant CDase expressed in HEK-293 cells) [Tani 2004]; F756R (inactive mutant, subcellular localization of mutant CDase expressed in HEK-293 cells) [Tani 2004]; I758D (inactive mutant, subcellular localization of mutant CDase expressed in HEK-293 cells) [Tani 2004]; I758F (mutation decreases activity to 20% of wild-type CDase activity, subcellular localization of mutant CDase expressed in HEK-293 cells) [Tani 2004]; I758R (inactive mutant, subcellular localization of mutant CDase expressed in HEK-293 cells) [Tani 2004]; I758V (same activity as wild-type CDase, subcellular localization of mutant CDase expressed in HEK-293 cells) [Tani 2004]; truncation of four, but not three, amino acid residues at the C-terminus results in a complete loss of activity as well as surface expression in HEK-293 cells, the truncated enzymes are retained in the endoplasmic reticulum and rapidly degraded without transportation to the Golgi apparatus also leading to an immature/incorrect glycosylation of the protein [Tani 2004]; H177A (mutant, deprotonation site mutated) [Inoue 2009]; R238A (mutant, deprotonation site mutated) [Inoue 2009]; Y560A (mutant, deprotonation site, Zn2+-binding site mutated) [Inoue 2009]; a rat neutral CDase-GFP chimera protein, with GFP fused to the COOH terminus of the enzyme, is distributed in the ER/Golgi compartments and the plasma membrane of HEK293 cells [Ito 2014]
Subunits in Rattus norvegicus: x * 112000, membrane-bound CDase from kidney, SDS-PAGE, x * 83483, CDase from kidney, sequence calculation, x * 113000, endoplasmic reticulum-form of Myc-tagged CDase expressed in HEK-239, SDS-PAGE, x * 133000, Golgi-form of Myc-tagged CDase expressed in HEK-239, SDS-PAGE [Mitsutake 2001]; x * 110000, glycosylated protein, SDS-PAGE [Thayyullathil 2011]; x * 95000, deglycosylated protein, SDS-PAGE [Thayyullathil 2011]
Molecular weight in Rattus norvegicus: 90000 Da (SDS-PAGE) [Bawab 1999]; 95000 Da (gel filtration) [Bawab 1999]; 83483 Da (x * 112000, membrane-bound CDase from kidney, SDS-PAGE, x * 83483, CDase from kidney, sequence calculation, x * 113000, endoplasmic reticulum-form of Myc-tagged CDase expressed in HEK-239, SDS-PAGE, x * 133000, Golgi-form of Myc-tagged CDase expressed in HEK-239, SDS-PAGE) [Mitsutake 2001]; 112000 Da (x * 112000, membrane-bound CDase from kidney, SDS-PAGE, x * 83483, CDase from kidney, sequence calculation, x * 113000, endoplasmic reticulum-form of Myc-tagged CDase expressed in HEK-239, SDS-PAGE, x * 133000, Golgi-form of Myc-tagged CDase expressed in HEK-239, SDS-PAGE) [Mitsutake 2001]; 113000 Da (x * 112000, membrane-bound CDase from kidney, SDS-PAGE, x * 83483, CDase from kidney, sequence calculation, x * 113000, endoplasmic reticulum-form of Myc-tagged CDase expressed in HEK-239, SDS-PAGE, x * 133000, Golgi-form of Myc-tagged CDase expressed in HEK-239, SDS-PAGE) [Mitsutake 2001]; 133000 Da (x * 112000, membrane-bound CDase from kidney, SDS-PAGE, x * 83483, CDase from kidney, sequence calculation, x * 113000, endoplasmic reticulum-form of Myc-tagged CDase expressed in HEK-239, SDS-PAGE, x * 133000, Golgi-form of Myc-tagged CDase expressed in HEK-239, SDS-PAGE) [Mitsutake 2001]; 97000 Da (deglycosylated enzyme, gel filtration) [Olsson 2004]; 116000 Da (glycosylated enzyme, gel filtration) [Olsson 2004]; 110000 Da (determined by SDS-PAGE and Western Blot analysis) [Zhu 2008]; 95000 Da (x * 95000, deglycosylated protein, SDS-PAGE) [Thayyullathil 2011]; 110000 Da (x * 110000, glycosylated protein, SDS-PAGE) [Thayyullathil 2011]
pH optimum in Rattus norvegicus: 4.8 [Gatt 1966]; 7-10 [Bawab 1999]; 9.5 (assay at) [Usta 2001]; 6.5-7 (ceramide synthesis activity, narrow optimum in the neutral range) [El Bawab 2001]; 6-7 (112 kDa CDase from kidney) [Mitsutake 2001]; 6-8 (broad optimum) [Olsson 2004]; 7.5 (assay at) [Galadari 2006]; 7.5 (N-CDase activity assay) [Zhu 2008]; 7.5 (activity assay) [Inoue 2009]; 7.5 [Thayyullathil 2011]; 6-7 [Ito 2014]; 4.5 (assay at) [Pizzirani 2013]
pH range in Rattus norvegicus: 5-8 (very low ceramide synthesis activity below pH 5 or above pH 8) [El Bawab 2001]; 5.5-10 (broad pH-range, ceramidase activity) [El Bawab 2001]; 8-9 (112 kDa CDase from kidney, 50% of activity in the range) [Mitsutake 2001]; 5-9.5 (activity range) [Olsson 2004]
Temperature optimum in Rattus norvegicus: 37 °C (assay at) [Usta 2001, Mitsutake 2001, Olsson 2004, Galadari 2006, Pizzirani 2013]; 37 °C (N-CDase activity assay) [Zhu 2008]; 37 °C (activity assay) [Inoue 2009]
pI in Rattus norvegicus: 7.1 (112 kDa CDase from kidney, sequence calculation) [Mitsutake 2001]; 7.2 (isoelectric focusing) [Thayyullathil 2011]
Storage in Rattus norvegicus: -20°C, 1 year, no loss of activity [Gatt 1966]
Organic solvents in Rattus norvegicus: Triton X-100 (the optimum concentration is 0.9-1.2 mM) [Thayyullathil 2011]
Cloning in Rattus norvegicus: 112 kDa-form from kidney, expression in Escherichia coli BL21(DE3), in CHOP cells and overexpression in HEK-239 cells [Mitsutake 2001]; wild-type and C-terminal truncated CDase, expression in HEK-293 cells [Tani 2004]; for expression in human HEK-293 cells [Inoue 2009]; DNA and amino acid determination, phylogenetic tree, recombinant expression of myc-tagged or GFP-tagged neutral CDase in HEK293 cells. When expressed in HEK293 or CHOP cells, both wild-type and mutant rat neutral CDase with a deleted mucin box are released into the medium [Ito 2014]; recombinant expression of V5/His-tagged enzyme using vector pEF6-V5/His in HEK-293 cells [Pizzirani 2013]; cloned from a brain cDNA library, stable overexpression of V5/His-tagged enzyme in HEK-293 cells [Realini 2013]
Purification in Rattus norvegicus: 100fold [Gatt 1966]; 22383fold [Bawab 1999]; 112 kDa-form from kidney: 3604fold, completely insoluble by freeze-thawing in contrast to liver CDase [Mitsutake 2001]; native intestinal enzyme over 307fold by acetone precipitation and ion-exchange, hydrophobic-interaction chromatography, and gel filtration, to homogeneity [Olsson 2004]; native enzyme 20000fold from brain by anion exchange chromatography, affinity and hydrophobic interaction chromatography, and cation exchange chromatography, to homogeneity [Galadari 2006]; Q-Sepharose column chromatography, Superdex 200 gel filtration, heparin-Sepharose column chromatography, phenyl-Sepharose column chromatography, and Mono Q column chromatography [Thayyullathil 2011]; native enzyme from brain [Coant 2019]
Names used in Rattus norvegicus: mt-CDase (mitochondrial ceramidase) [Usta 2001]; CDase [El Bawab 2001, Mitsutake 2001, Tani 2004, Galadari 2006, Inoue 2009, Ito 2014]; neutral ceramidase [Mitsutake 2001, Tani 2004, Galadari 2006, Duan 2007a, Zhu 2008, Inoue 2009, Novgorodov 2011, Thayyullathil 2011, Ito 2014, Coant 2019]; neutral ceramidase 2 [Olsson 2004]; N-CDase [Duan 2007a, Zhu 2008]; ceramidase [Zhu 2008]; N-acylsphingosine amidohydrolase [Inoue 2009]; alkaline ceramidase [Abrahan 2010]; nCDase [Novgorodov 2011, Coant 2019]; CDase II [Thayyullathil 2011]; neutral CDase [Ito 2014]; acid ceramidase [Pizzirani 2013, Realini 2013, Li 2017]; ASAH-1 [Realini 2013]; N-acylsphingosine amidohydrolase-1 [Realini 2013]; ASAH1 [Li 2017]

Protein in Mus musculus: studied in [Tani 2000, Tani 2005, Zeidan 2006, Eliyahu 2007, Wu 2009, Houben 2008, Xu 2010, Novgorodov 2011, Park 2010]; Acer1 (Q8R4X1) [Mao 2003]; 8-12-weeks-old hairless SKH-1 mice [Jensen 2005]; gene Asah2 [Kono 2006]; F508del mouse, mouse model with well-characterized intestinal pathology [Ohlsson 2008]; Acer1 (Q8R4X1), Acer2 (Q8VD53), Acer3 (Q9D099), Asah2 (Q9JHE3), Asah1 (Q9WV54) [Mao 2008]; Asah1 (Q9WV54) [Pizzirani 2015, Bhabak 2013b, Ferraz 2016]; Asah2 (Q9JHE3) [Ito 2014, Coant 2019]
Reaction and mechanism in Mus musculus: a ceramide + H2O = a carboxylate + sphingosine (neutral CDase contains a zinc ion in the active site that functions as a catalytic center, and the hydrolysis of the N-acyl linkage in ceramide proceeds through a mechanism that is similar to that described for zinc-dependent carboxypeptidase, reaction mechanism, overview) [Ito 2014]
Natural substrates and products in Mus musculus: maCER1 may play a role in regulating the levels of bioactive lipids ceramide and sphingosine-1-phosphate, as well as complex sphingolipids, maCER1 may have a specific role in skin function [Mao 2003]; the enzyme is involved in degradation of epidermal ceramides, ceramidase activity is not age-dependent [Jensen 2005]; the enzyme is involved in ceramide metabolism at the plasma membrane and in extracellular milieu, hydrolysis of ceramide on the cell surface, overview, involvement of the enzyme in stimulus-induced Cer metabolism by doxorubicin [Tani 2005]; acid ceramidase, but not acid sphingomyelinase, is required for tumor necrosis factor-alpha-induced prostaglandin PGE2 production, overview [Zeidan 2006]; N-acyl-sphingosine + H2O -> a carboxylate + sphingosine (the Asah2-encoded neutral ceramidase is a key enzyme for the catabolism of dietary sphingolipids and regulates the cellular levels of bioactive sphingolipid metabolites, ceramide, sphingosine, and sphingosine 1-phosphate, in the intestinal tract) [Kono 2006]; ceramide + H2O -> sphingosine + fatty acid [Mao 2008, Novgorodov 2011]; ceramidase catalyzes the hydrolysis of ceramide to form sphingosine and free fatty acid [Wu 2009]; cleaves the N-acyl linkage of ceramides into a sphingosine base and a free fatty acid [Houben 2008]; N-oleoyl-D-erythro-ceramide + H2O -> oleate + D-erythro-sphingosine (common substrate in erythrocytes) [Xu 2010]; ceramide + H2O <=> sphingosine + fatty acid [Park 2010]; N-acylsphingosine + H2O -> carboxylate + sphingosine (the carboxylate is a fatty acid) [Pizzirani 2015]; the N-acyl moiety of ceramide is cleaved by ceramidases to form the lysolipid sphingosine that undergoes further phosphorylation to sphingosine-1-phosphate [Bhabak 2013b]
Substrates and products in Mus musculus: 4-nitrobenzo-2-oxa-1,3-diazole-N-dodecanoylsphingosine + H2O -> ? [Tani 2000]; 4-nitrobenzo-2-oxa-1,3-diazole-N-hexanoylsphingosine + H2O -> ? [Tani 2000]; C12-4-nitrobenzo-2-oxa-1,3-diazole-ceramide + H2O -> ? [Tani 2000]; C16-14C-ceramide + H2O -> ? [Tani 2000]; N-palmitoylphytosphingosine + H2O -> ? [Tani 2000]; N-palmitoylsphinganine + H2O -> palmitic acid + sphinganine [Tani 2000]; N-palmitoylsphingosine + H2O -> palmitic acid + sphingosine [Tani 2000]; N-stearoylphytosphingosine + H2O -> ? [Tani 2000]; N-stearoylsphinganine + H2O -> stearic acid + sphinganine [Tani 2000]; N-stearoylsphingosine + H2O -> stearic acid + sphingosine [Tani 2000]; D-erythro-C12-NBD-ceramide + H2O <=> D-erythro-sphingosine + 4-nitrobenzo-2-oxa-1,3-diazoyl-dodecanoic acid (maCER1 has a highly restricted substrate specificity, maCER1 has a major ceramidase activity and only a very minor reverse activity) [Mao 2003]; not: D-erythro-C12-NBD-dihydroceramide, D-ribo-C12-NBD-phytoceramide, L-threo-C12-NBD-ceramide [Mao 2003]; N-laurylsphingosine + H2O -> laureate + sphingosine [Jensen 2005]; 4-nitrobenzo-2-oxa-1,3-diazole-C12-ceramide + H2O -> 4-nitrobenzo-2-oxa-1,3-diazole-dodecanoic acid + ceramide [Tani 2005, Zeidan 2006, Kono 2006]; N-acyl-sphingosine + H2O -> a carboxylate + sphingosine [Kono 2006]; palmitoyl-D-[erythro-9,10]sphingosine + H2O -> palmitate + D-erythro-sphingosine [Kono 2006]; octanoyl-D-erythro-sphingosine + H2O -> ? (substrate activity assay) [Ohlsson 2008]; D-erythro-C12-NBD-ceramide + H2O -> D-erythro-sphingosine + 4-nitrobenzo-2-oxa-1,3-diazoyl-dodecanoic acid (substrate in activity assay) [Wu 2009]; N-palmitoyl-D-erythro-sphingosine + H2O -> D-erythro-sphingosine + palmitic acid [Houben 2008]; N-oleoyl-D-erythro-ceramide + H2O -> oleate + D-erythro-sphingosine (i.e. D-e-C18:1-ceramide, common substrate in erythrocytes) [Xu 2010]; D-erythro-dodecanoyl-7-nitrobenz-2-oxa-1,3-diazol-4-yl-ceramide + H2O <=> 12-[(7-nitro-2,1,3-benzoxadiazol-4-yl)amino]dodecanoic acid + sphingosine [Novgorodov 2011]; 11-[[9-(diethylamino)-5-oxo-5H-benzo[a]phenoxazin-2-yl]oxy]-N-[(2S,3R,4E)-1,3-dihydroxy-7-[(7-nitro-2,1,3-benzoxadiazol-4-yl)amino]hept-4-en-2-yl]undecanamide + H2O => ? [Bhabak 2013b]; N-[(2S,3R,4E)-7-[[9-(diethylamino)-5-oxo-5H-benzo[a]phenoxazin-3-yl]oxy]-1,3-dihydroxyhept-4-en-2-yl]-11-[(7-nitro-2,1,3-benzoxadiazol-4-yl)amino]undecanamide + H2O => ? (fluorescently labelled ceramide analogue, 5.8% hydrolýsis) [Bhabak 2013b]
Substrates and products in Mus musculus: C5-ceramide + H2O -> valerate + sphingosine [Ferraz 2016]
Metals and ions in Mus musculus: Ca2+ (slightly activates in a dose-dependent manner) [Mao 2003]; Mg2+ [Zeidan 2006]; Zn2+ (neutral CDase contains a zinc ion in the active site that functions as a catalytic center) [Ito 2014]
Activators (+) in Mus musculus: sodium cholate [Tani 2000]; sodium taurodeoxycholate [Tani 2000]; Triton X-100 [Tani 2000, Zeidan 2006]; Detergents (required for activity, e.g. NP-40, sodium cholate, Triton X-100, or Tween-20) [Jensen 2005]; doxorubicin induces enzyme expression [Tani 2005]
Inhibitors (-) in Mus musculus: Cu2+ [Tani 2000]; Hg2+ [Tani 2000]; N-oleoylethanolamine [Tani 2000, Park 2010]; sphinganine [Tani 2000]; sphingenine [Tani 2000]; Zn2+ [Tani 2000]; Cu2+ (1 mM, 60% inhibition, inhibits in a dose-dependent manner) [Mao 2003]; Mn2+ (1 mM, 10% inhibition, inhibits in a dose-dependent manner) [Mao 2003]; not inhibited by Mg2+, phytosphingosine, dihydrosphingosine [Mao 2003]; sphingosine (product inhibition in a dose-dependent manner, IC50: 0.08 mM) [Mao 2003]; Zn2+ (1 mM, 60% inhibition, inhibits in a dose-dependent manner) [Mao 2003]; desipramine downregulates the enzyme in fibroblasts [Zeidan 2006]; gemcitabine [Wu 2009]; NCDase siRNA [Wu 2009]; N-oleylethanolamine [Houben 2008]; (1S,2R)-D-erythro-2-(N-myristoylamino)-1-phenyl-1-propanol (i.e. D-e-MAPP, an alkaline ceramidase inhibitor, that potently and specifically inhibits ACER activity) [Xu 2010]; D-erythro-2-(N-myristoylamino)-1-phenyl-1-propanol (inhibitor of alkaline ceramidase) [Novgorodov 2011]; N-oleoylethanolamine (inhibitor of acid ceramidase) [Novgorodov 2011]; urea-hexanoyl-ceramide [Novgorodov 2011]; (1R,2R)-2-N-myristoylamino-1-(4-nitrophenyl)-1,3-propandiol [Park 2010]; (1S,2R)-2-N-myristoylamino-1-phenyl-1-propanol [Park 2010]; 1R,2R-(2-N-myristoylamino-1-(4-nitrophenyl)-1,3-dihydroxypropane) [Park 2010]; 1S,2S-(2-N-myristoylamino-1-(4-nitrophenyl)-1,3-dihydroxypropane) [Park 2010]; 2-oxo-N-(4-phenylbutyl)-1,3-benzoxazole-3(2H)-carboxamide [Pizzirani 2015]; 6-(4-fluorophenyl)-2-oxo-N-(4-phenylbutyl)-1,3-benzoxazole-3(2H)-carboxamide} (in vivo plasma pharmacokinetic profile in mice, overview) [Pizzirani 2015]; 6-bromo-2-oxo-N-(4-phenylbutyl)-1,3-benzoxazole-3(2H)-carboxamide [Pizzirani 2015]; a class of benzoxazolone carboxamides act as the first potent and systemically active inhibitors of the acid ceramidase. Prototype members of this class inhibit the enzyme with low nanomolar potency by covalent binding to the catalytic cysteine. No inhibition by N-methyl-2-oxo-N-(4-phenylbutyl)-1,3-benzoxazole-3(2H)-carboxamide, 4-phenylbutyl 2-oxo-1,3-benzoxazole-3(2H)-carboxylate, and 3-(6-phenylhexanoyl)-1,3-benzoxazol-2(3H)-one, while 2-oxo-N-(4-phenylbutyl)-1,3-benzoxazole-3(2H)-carbothioamide is unstable [Pizzirani 2015]; 1-hexylcarbamoyl-5-fluorouracil (i.e. carmofur) [Ferraz 2016]
IC50 in Mus musculus: 0.08 mM for sphingosine (product inhibition in a dose-dependent manner, IC50: 0.08 mM) [Mao 2003]
KM in Mus musculus: 0.0223 mM for C12-4-nitrobenzo-2-oxa-1,3-diazole-ceramide [Tani 2000]; 0.0724 mM for C16-14C-ceramide [Tani 2000]; 0.1818 mM for N-[(2S,3R,4E)-7-[[9-(diethylamino)-5-oxo-5H-benzo[a]phenoxazin-3-yl]oxy]-1,3-dihydroxyhept-4-en-2-yl]-11-[(7-nitro-2,1,3-benzoxadiazol-4-yl)amino]undecanamide (pH 4.5, 37°C) [Bhabak 2013b]
Specific activity in Mus musculus: 14.45 µmol/min/mg [Tani 2000]; determination of sphingolipid levels by mass spectrometry [Kono 2006]; 0.000000053 µmol/min/mg (homozygous F508del mice, lung) [Ohlsson 2008]; 0.000000055 µmol/min/mg (wild-type mice, lung) [Ohlsson 2008]; 0.000000056 µmol/min/mg (heterozygous F508del mice, lung) [Ohlsson 2008]; 0.000002 µmol/min/mg (heterozygous F508del mice, spleen) [Ohlsson 2008]; 0.000002 µmol/min/mg (wild-type mice, spleen) [Ohlsson 2008]; 0.0000028 µmol/min/mg (homozygous F508del mice, spleen) [Ohlsson 2008]; 0.0000035 µmol/min/mg (wild-type mice, lung) [Ohlsson 2008]; 0.00000375 µmol/min/mg (heterozygous F508del mice, lung) [Ohlsson 2008]; 0.00000416 µmol/min/mg (homozygous F508del mice, lung) [Ohlsson 2008]; 0.00001 µmol/min/mg (homozygous F508del mice, mucosal homogenates) [Ohlsson 2008]; 0.0000127 µmol/min/mg (heterozygous F508del mice, mucosal homogenates) [Ohlsson 2008]; 0.0000137 µmol/min/mg (heterozygous F508del mice, mucosal homogenates) [Ohlsson 2008]; 0.0000145 µmol/min/mg (homozygous F508del mice, mucosal homogenates) [Ohlsson 2008]; 0.0000155 µmol/min/mg (wild-type mice, mucosal homogenates) [Ohlsson 2008]; 0.0000163 µmol/min/mg (wild-type mice, mucosal homogenates) [Ohlsson 2008]; 0.0000167 µmol/min/mg (wild-type mice, mucosal homogenates) [Ohlsson 2008]; 0.0000187 µmol/min/mg (wild-type mice, kidney) [Ohlsson 2008]; 0.0000188 µmol/min/mg (heterozygous F508del mice, mucosal homogenates) [Ohlsson 2008]; 0.0000192 µmol/min/mg (homozygous F508del mice, mucosal homogenates) [Ohlsson 2008]; 0.0000193 µmol/min/mg (homozygous F508del mice, kidney) [Ohlsson 2008]; 0.00002 µmol/min/mg (homozygous F508del mice, mucosal homogenates) [Ohlsson 2008]; 0.0000208 µmol/min/mg (heterozygous F508del mice, kidney) [Ohlsson 2008]; 0.0000208 µmol/min/mg (homozygous F508del mice, mucosal homogenates) [Ohlsson 2008]; 0.0000215 µmol/min/mg (wild-type mice, liver) [Ohlsson 2008]; 0.0000227 µmol/min/mg (heterozygous F508del mice, mucosal homogenates) [Ohlsson 2008]; 0.000023 µmol/min/mg (wild-type mice, mucosal homogenates) [Ohlsson 2008]; 0.0000238 µmol/min/mg (homozygous F508del mice, liver) [Ohlsson 2008]; 0.0000255 µmol/min/mg (heterozygous F508del mice, liver) [Ohlsson 2008]; 0.0000272 µmol/min/mg (heterozygous F508del mice, mucosal homogenates) [Ohlsson 2008]; 0.0000273 µmol/min/mg (wild-type mice, mucosal homogenates) [Ohlsson 2008]; 0.0000292 µmol/min/mg (homozygous F508del mice, mucosal homogenates) [Ohlsson 2008]; 0.0000308 µmol/min/mg (heterozygous F508del mice, mucosal homogenates) [Ohlsson 2008]
Specific activity in Mus musculus: 0.0000417 µmol/min/mg (wild-type mice, mucosal homogenates) [Ohlsson 2008]; 0.000048 µmol/min/mg (wild-type mice, mucosal homogenates) [Ohlsson 2008]; 0.0000542 µmol/min/mg (homozygous F508del mice, mucosal homogenates) [Ohlsson 2008]; 0.0000625 µmol/min/mg (heterozygous F508del mice, mucosal homogenates) [Ohlsson 2008]; 0.0001 µmol/min/mg (heterozygous F508del mice, mucosal homogenates) [Ohlsson 2008]
Function in Mus musculus: physiological function (alkaline ceramidases have a compensatory role in controlling sphingosine and sphingosine 1-phosphate generation in erythroid cells) [Xu 2010]; physiological function (neutral ceramidase is a key participant of ceramide formation in liver mitochondria. The reverse activity of neutral ceramidase contributes to sphingolipid homeostasis in this organelle in vivo. The enzyme contributes to the overall ceramide profile of liver mitochondria at basal conditions in vivo) [Novgorodov 2011]; malfunction (inhibition of acid ceramidase activity stimulates apoptotic cell death. Point mutations in the acid ceramidase gene cause rare autosomal recessive Farber disease. Homozygous acid ceramidase-deficient mice are embryonic lethal) [Park 2010]; physiological function (ceramide hydrolysis by acid ceramidase stops the biological activity of ceramides and influences survival and function of normal and neoplastic cells) [Pizzirani 2015]; evolution (ceramidases are classified into three distinct groups, acid (Asah1), neutral (Asah2), and alkaline (Asah3) CDases, based on their primary structure and optimum pH. Acid CDase catabolizes ceramide in lysosomes and is found only in vertebrates. In contrast, the distribution of neutral and alkaline CDases is broad, with both being found in species ranging from lower eukaryotes to mammals; however, only neutral CDase is found in prokaryotes, including some pathogenic bacteria. Neutral CDase is thought to have gained a specific domain (mucin box) in the N-terminal region after the vertebrate split, allowing the enzyme to be stably expressed at the plasmamembrane as a type II membrane protein. Molecular evolution of neutral ceramidase acquiring a mucin box, overview) [Ito 2014]; malfunction (KO mice are impaired in the intestinal degradation of sphingolipids) [Ito 2014]; enzyme structure-function relationship, overview. The enzyme contains a signal/anchor sequence and a mucin box [Ito 2014]; physiological function (neutral CDase may be involved in a pathway for the digestion of dietary sphingolipids in mice) [Ito 2014]; evolution (distant homologues from nCDase are found in taxa all over evolution reinforcing a crucial role for ceramide) [Coant 2019]; malfunction (nCDase deficient mice are viable with no obvious deficiency under normal breeding conditions. Further investigation reveals that nCDase deficient mice are not able to degrade dietary sphingolipids. Gemcitabine treated cells show an increase of the levels of specific ceramides, attributed to a reduction of nCDase expression. The increased ceramide is also implicated in suppression of cell growth. nCDase deficient mice treated with DSS show a paradoxical elevation of sphingosine and an increase of sphingosine 1-phosphate. Knockout mice are partly protected from brain injury. MEFs from nCDase deficient mice present an increase of autophagic flux and more specifically mitophagy when subjected to the 2DG/AA model of necroptosis. They showed as well that inhibition of autophagy reverses this phenotype. Inhibition of nCDase may enhance cell survival by increasing the clearance of damaged mitochondria via mitophagy) [Coant 2019]
Function in Mus musculus: physiological function (nCDase regulates the levels of bioactive sphingolipid metabolites in the intestinal tract. CDase may protect against inflammation using a dextran sodium sulfate (DSS) mouse model. Role of nCDase in traumatic brain injury) [Coant 2019]; malfunction (genetic loss or inhibition of acid ceramidase prevents formation of glycosphingoid bases) [Ferraz 2016]; physiological function (acid ceramidase actively forms glycosphingoid bases in Gaucher and Fabry disease. Molecular basis of the formation of glucosylsphingosine and globotriaosylsphingosine during deficiency of glucocerebrosidase (Gaucher disease) and alpha-galactosidase A (Fabry disease), active role of acid ceramidase in both processes through deacylation of lysosomal glycosphingolipids, overview. Possibility of broadened substrate specificity of acid ceramidase during lysosomal lipid accumulation) [Ferraz 2016]
Expression in Mus musculus: down-regulated (acid ceramidase protein and mRNA are decreased during egg aging) [Park 2010]
Localisation in Mus musculus: membrane [Tani 2000]; endoplasmic reticulum (maCER1 is localized to the endoplasmic reticulum and contains a Golgi to ER retrieval signal sequence) [Mao 2003]; subcellular localization, overview [Tani 2005]; plasma membrane (partially located in the extracellular space) [Tani 2005]; brush border [Kono 2006]; mitochondrion [Novgorodov 2011, Coant 2019]; lysosome [Park 2010, Ferraz 2016]; membrane (the neutral ceramidase is membrane-bound, enzyme membrane topology, overview) [Ito 2014]; endosome [Coant 2019]; Golgi apparatus [Coant 2019]; microsome [Coant 2019]; plasma membrane [Coant 2019]
Source tissue in Mus musculus: liver [Tani 2000, Kono 2006, Ohlsson 2008, Novgorodov 2011, Pizzirani 2015, Coant 2019, Ferraz 2016]; very low expression of maCER1 in organs and tissues other than skin [Mao 2003]; skin (maCER1 is predominantly and highly expressed in skin) [Mao 2003]; skin (ceramidase activity is not age-dependent) [Jensen 2005]; stratum corneum [Jensen 2005]; fibroblast [Zeidan 2006, Ferraz 2016]; L-929 cell (fibroblast cell line) [Zeidan 2006]; brain [Kono 2006, Pizzirani 2015, Coant 2019]; cecum [Kono 2006]; colon [Kono 2006, Pizzirani 2015, Coant 2019]; duodenum [Kono 2006]; ileum [Kono 2006]; jejunum [Kono 2006]; kidney [Kono 2006, Ohlsson 2008, Pizzirani 2015, Coant 2019]; tissue expression pattern, oveview [Kono 2006]; small intestine (high enzyme expresion level along the brush border) [Kono 2006]; stomach [Kono 2006]; embryo (acid ceramidase is an essential factor required for embryo survival that functions by removing ceramide from the newly formed embryos, thus inhibiting the default apoptosis pathway) [Eliyahu 2007]; gut [Ohlsson 2008]; intestine [Ohlsson 2008]; lung [Ohlsson 2008, Pizzirani 2015, Coant 2019, Ferraz 2016]; mucosa [Ohlsson 2008]; spleen [Ohlsson 2008, Ferraz 2016]; skin [Mao 2008, Houben 2008]; endothelial cell line [Wu 2009]; epidermis [Houben 2008]; erythrocyte [Xu 2010]; oocyte (acid ceramidase protein is observed in unfertilized eggs) [Park 2010]; heart [Pizzirani 2015, Coant 2019]; hippocampus [Pizzirani 2015]; pancreas [Pizzirani 2015]; RAW-264.7 cell [Pizzirani 2015]; endothelial cell [Ito 2014]; kidney (high expression level of neutral ceramidase) [Ito 2014]; liver (high expression level of neutral ceramidase) [Ito 2014]; neutral ceramidase is ubiquitously expressed in various mammalian tissues [Ito 2014]; small intestine (highest expression level of neutral ceramidase, on the epithelial mucosa in the jejunum and ileum, neutral CDase is highly expressed in the small intestine along the brush border) [Ito 2014]; 3T3 cell [Bhabak 2013b]; MEF cell (mouse embryonic fibroblast) [Coant 2019]; neuroblastoma cell [Coant 2019]; SH-SY5Y cell [Coant 2019]; small intestine [Coant 2019]; bone marrow [Ferraz 2016]
Post-translational modification in Mus musculus: glycoprotein [Mao 2008, Wu 2009, Park 2010]; glycoprotein (the enzyme contains N-glycan and O-glycan) [Ito 2014]
Variants in Mus musculus: RNA interference gene silencing of the neutral CDase in mouse B16 cells leading to reduced enzyme activity and reduced levels of sphingosine and sphingosine 1-phosphate [Tani 2005]; enzyme knockout by RNA interference [Zeidan 2006]; construction of disruption mutant of Asah2 by using a targeted ES clone to produce chimeras and subsequently heterozygous mice, interbreeding of the Asah2 heterozygous mice yielded wild-type, heterozygous, and homozygous mutant null offspring, Asah2 null mice are deficient in the intestinal degradation of ceramide, Asah2 null mice have a normal life span and do not show obvious abnormalities or major alterations in total ceramide levels in tissues [Kono 2006]; generation of nCDase deficient mice [Coant 2019]
Subunits in Mus musculus: x * 94000, SDS-PAGE [Tani 2000]; heterodimer (alpha and beta subunit) [Mao 2008]
Molecular weight in Mus musculus: 94000 Da (x * 94000, SDS-PAGE) [Tani 2000]; 95000 Da (glycosylated protein) [Mao 2008]; 95000 Da (determined by SDS-PAGE and Western blot analysis, the multiple band pattern between about 95 and 135 kDa may be due to the complexity of modifications, such as O-glycosylation and N-glycosylation) [Wu 2009]; 135000 Da (determined by SDS-PAGE and Western blot analysis, the multiple band pattern between about 95 and 135 kDa may be due to the complexity of modifications, such as O-glycosylation and N-glycosylation) [Wu 2009]
pH optimum in Mus musculus: 7.5 [Tani 2000, Ito 2014]; 8 [Mao 2003]; 4.5 (assay at) [Jensen 2005, Zeidan 2006, Bhabak 2013b]; 7.5 (assay at) [Kono 2006]; 5 (activity assay) [Ohlsson 2008]; 7 (activity assay) [Ohlsson 2008]; 5 (activity assay, for acid ceramidase activity) [Wu 2009]; 7 (activity assay, for neutral ceramidase activity) [Wu 2009]; 9 (activity assay, for alkaline ceramidase activity) [Wu 2009]; 7.4 (assay at) [Pizzirani 2015]
pH range in Mus musculus: 6-7.5 (maCER1 has a slight activity in the range) [Mao 2003]; 6.5-10.5 (maCER1 has a negligible activity at pH lower than 6.5 or higher than 10.5) [Mao 2003]; 9.5-10 (maCER1 has a slight activity in the range) [Mao 2003]
Temperature optimum in Mus musculus: 37 °C (assay at) [Mao 2003, Jensen 2005, Zeidan 2006, Kono 2006, Pizzirani 2015, Bhabak 2013b]; 37 °C (activity assay) [Ohlsson 2008]
Thermal stability in Mus musculus: 60 °C (70% loss of activity after 1 h at 60°C) [Tani 2000]
Storage in Mus musculus: -80°C, 2 months, no loss of activity [Tani 2000]; 37°C, 24 h, no loss of acitivity [Tani 2000]
Cloning in Mus musculus: maCER1 gene, overexpression in HeLa cells, expression in yeast cells and in COS-1 cells, sequencing [Mao 2003]; expression of C-terminally myc-tagged enzyme in CHOP cells in endoplasmic reticulum and Golgi apparatus, as well as in plasma membranes [Tani 2005]; gene Asah2, DNA and amino acid sequence determination and analysis, expression in ES cells [Kono 2006]; DNA and amino acid determination, phylogenetic tree, genetic structure, the promoter region of mouse brain neutral CDase contains transcriptional response elements for GATA-2, C/EBP, and HNF3beta [Ito 2014]

References:
[Gatt 1966] Gatt, S. Enzymatic hydrolysis of sphingolipids. I. Hydrolysis and synthesis of ceramides by an enzyme from rat brain (1966), J. Biol. Chem., 241, 3724-3730.
[Bawab 1999] Bawab, S.E; Bielawska, A.; Hannun, Y.A. Purification and characterization of a membrane-bound nonlysosomal ceramidase from rat brain (1999), J. Biol. Chem., 274, 27948-27955.
[Tani 2000] Tani, M.; Okino, N.; Mitsutake, S.; Tanigawa, T.; Izu, H.; Ito, M. Purification and characterization of a neutral ceramidase from mouse liver (2000), J. Biol. Chem., 275, 3462-3468.
[Usta 2001] Usta, J.; El Bawab, S.; Roddy, P.; Szulc, Z.M.; Yusuf; Hannun, A.; Bielawska, A. Structural requirements of ceramide and sphingosine based inhibitors of mitochondrial ceramidase (2001), Biochemistry, 40, 9657-9668.
[El Bawab 2001] El Bawab, S.; Birbes, H.; Roddy, P.; Szulc, Z.M.; Bielawska, A.; Hannun, Y.A. Biochemical characterization of the reverse activity of rat brain ceramidase. A CoA-independent and fumonisin B1-insensitive ceramide synthase (2001), J. Biol. Chem., 276, 16758-16766.
[Mitsutake 2001] Mitsutake, S.; Tani, M.; Okino, N.; Mori, K.; Ichinose, S.; Omori, A.; Iida, H.; Nakamura, T.; Ito, M. Purification, characterization, molecular cloning, and subcellular distribution of neutral ceramidase of rat kidney (2001), J. Biol. Chem., 276, 26249-26259.
[Mao 2003] Mao, C.; Xu, R.; Szulc, Z.M.; Bielawski, J.; Becker, K.P.; Bielawska, A.; Galadari, S.H.; Hu, W.; Obeid, L.M. Cloning and characterization of a mouse endoplasmic reticulum alkaline ceramidase. An enzyme that preferentially regulates metabolism of very long chain ceramides (2003), J. Biol. Chem., 278, 31184-31191.
[Tani 2004] Tani, M.; Okino, N.; Sueyoshi, N.; Ito, M. Conserved amino acid residues in the COOH-terminal tail are indispensable for the correct folding and localization and enzyme activity of neutral ceramidase (2004), J. Biol. Chem., 279, 29351-29358.
[Jensen 2005] Jensen, J.M.; Forl, M.; Winoto-Morbach, S.; Seite, S.; Schunck, M.; Proksch, E.; Schutze, S. Acid and neutral sphingomyelinase, ceramide synthase, and acid ceramidase activities in cutaneous aging (2005), Exp. Dermatol., 14, 609-618.
[Olsson 2004] Olsson, M.; Duan, R.D.; Ohlsson, L.; Nilsson, A. Rat intestinal ceramidase: purification, properties, and physiological relevance (2004), Am. J. Physiol. Gastrointest. Liver Physiol., 287, G929-G937.
[Galadari 2006] Galadari, S.; Wu, B.X.; Mao, C.; Roddy, P.; El Bawab, S.; Hannun, Y.A. Identification of a novel amidase motif in neutral ceramidase (2006), Biochem. J., 393, 687-695.
[Tani 2005] Tani, M.; Igarashi, Y.; Ito, M. Involvement of neutral ceramidase in ceramide metabolism at the plasma membrane and in extracellular milieu (2005), J. Biol. Chem., 280, 36592-36600.
[Zeidan 2006] Zeidan, Y.H.; Pettus, B.J.; Elojeimy, S.; Taha, T.; Obeid, L.M.; Kawamori, T.; Norris, J.S.; Hannun, Y.A. Acid ceramidase but not acid sphingomyelinase is required for tumor necrosis factor-{alpha}-induced PGE2 production (2006), J. Biol. Chem., 281, 24695-24703.
[Kono 2006] Kono, M.; Dreier, J.L.; Ellis, J.M.; Allende, M.L.; Kalkofen, D.N.; Sanders, K.M.; Bielawski, J.; Bielawska, A.; Hannun, Y.A.; Proia, R.L. Neutral ceramidase encoded by the Asah2 gene is essential for the intestinal degradation of sphingolipids (2006), J. Biol. Chem., 281, 7324-7331.
[Duan 2007a] Duan, R.D.; Verkade, H.J.; Cheng, Y.; Havinga, R.; Nilsson, A. Effects of bile diversion in rats on intestinal sphingomyelinases and ceramidase (2007), Biochim. Biophys. Acta, 1771, 196-201.
[Eliyahu 2007] Eliyahu, E.; Park, J.H.; Shtraizent, N.; He, X.; Schuchman, E.H. Acid ceramidase is a novel factor required for early embryo survival (2007), FASEB J., 21, 1403-1409.
[Ohlsson 2008] Ohlsson, L.; Hjelte, L.; Huehn, M.; Scholte, B.J.; Wilke, M.; Flodstroem-Tullberg, M.; Nilsson, A. Expression of intestinal and lung alkaline sphingomyelinase and neutral ceramidase in cystic fibrosis f508del transgenic mice (2008), J. Pediatr. Gastroenterol. Nutr., 47, 547-554.
[Zhu 2008] Zhu, Q.; Jin, J.F.; Shan, X.H.; Liu, C.P.; Mao, X.D.; Xu, K.F.; Liu, C. Chronic activation of neutral ceramidase protects beta-cells against cytokine-induced apoptosis (2008), Acta Pharmacol. Sin., 29, 593-599.
[Mao 2008] Mao, C.; Obeid, L.M. Ceramidases: regulators of cellular responses mediated by ceramide, sphingosine, and sphingosine-1-phosphate (2008), Biochim. Biophys. Acta, 1781, 424-434.
[Wu 2009] Wu, B.X.; Zeidan, Y.H.; Hannun, Y.A. Downregulation of neutral ceramidase by gemcitabine: Implications for cell cycle regulation (2009), Biochim. Biophys. Acta, 1791, 730-739.
[Inoue 2009] Inoue, T.; Okino, N.; Kakuta, Y.; Hijikata, A.; Okano, H.; Goda, H.M.; Tani, M.; Sueyoshi, N.; Kambayashi, K.; Matsumura, H.; Kai, Y.; Ito, M. Mechanistic insights into the hydrolysis and synthesis of ceramide by neutral ceramidase (2009), J. Biol. Chem., 284, 9566-9577.
[Houben 2008] Houben, E.; Hachem, J.P.; De Paepe, K.; Rogiers, V. Epidermal ceramidase activity regulates epidermal desquamation via stratum corneum acidification (2008), Skin Pharmacol. Physiol., 21, 111-118.
[Xu 2010] Xu, R.; Sun, W.; Jin, J.; Obeid, L.M.; Mao, C. Role of alkaline ceramidases in the generation of sphingosine and its phosphate in erythrocytes (2010), FASEB J., 24, 2507-2515.
[Abrahan 2010] Abrahan, C.E.; Miranda, G.E.; Agnolazza, D.L.; Politi, L.E.; Rotstein, N.P. Synthesis of sphingosine is essential for oxidative stress-induced apoptosis of photoreceptors (2010), Invest. Ophthalmol. Vis. Sci., 51, 1171-1180.
[Novgorodov 2011] Novgorodov, S.A.; Wu, B.X.; Gudz, T.I.; Bielawski, J.; Ovchinnikova, T.V.; Hannun, Y.A.; Obeid, L.M. Novel pathway of ceramide production in mitochondria: thioesterase and neutral ceramidase produce ceramide from sphingosine and acyl-CoA (2011), J. Biol. Chem., 286, 25352-25362.
[Thayyullathil 2011] Thayyullathil, F.; Chathoth, S.; Hago, A.; Patel, M.; Szulc, Z.M.; Hannun, Y.; Galadari, S. Purification and characterization of a second type of neutral ceramidase from rat brain: a second more hydrophobic form of rat brain ceramidase (2011), Biochim. Biophys. Acta, 1811, 242-252.
[Park 2010] Park, J.; Yoon, S. Ceramide, a crucial functional lipid, and its metabolic regulation by acid ceramidase (2010), Food Sci. Biotechnol., 19, 859-864.
[Pizzirani 2015] Pizzirani, D.; Bach, A.; Realini, N.; Armirotti, A.; Mengatto, L.; Bauer, I.; Girotto, S.; Pagliuca, C.; De Vivo, M.; Summa, M.; Ribeiro, A.; Piomelli, D. Benzoxazolone carboxamides: potent and systemically active inhibitors of intracellular acid ceramidase (2015), Angew. Chem. Int. Ed. Engl., 54, 485-489.
[Ito 2014] Ito, M.; Okino, N.; Tani, M. New insight into the structure, reaction mechanism, and biological functions of neutral ceramidase (2014), Biochim. Biophys. Acta, 1841, 682-691.
[Bhabak 2013b] Bhabak, K.P.; Hauser, A.; Redmer, S.; Banhart, S.; Heuer, D.; Arenz, C. Development of a novel FRET probe for the real-time determination of ceramidase activity (2013), ChemBioChem, 14, 1049-1052.
[Pizzirani 2013] Pizzirani, D.; Pagliuca, C.; Realini, N.; Branduardi, D.; Bottegoni, G.; Mor, M.; Bertozzi, F.; Scarpelli, R.; Piomelli, D.; Bandiera, T. Discovery of a new class of highly potent inhibitors of acid ceramidase: synthesis and structure-activity relationship (SAR) (2013), J. Med. Chem., 56, 3518-3530.
[Realini 2013] Realini, N.; Solorzano, C.; Pagliuca, C.; Pizzirani, D.; Armirotti, A.; Luciani, R.; Costi, M.P.; Bandiera, T.; Piomelli, D. Discovery of highly potent acid ceramidase inhibitors with in vitro tumor chemosensitizing activity (2013), Sci. Rep., 3, 1035.
[Coant 2019] Coant, N.; Hannun, Y.A. Neutral ceramidase advances in mechanisms, cell regulation, and roles in cancer (2019), Adv. Biol. Regul., 71, 141-146 .
[Li 2017] Li, Y.; Chen, Q.; Yang, L.; Li, Y.; Zhang, Y.; Qiu, Y.; Ren, J.; Lu, C. Identification of highly potent N-acylethanolamine acid amidase (NAAA) inhibitors optimization of the terminal phenyl moiety of oxazolidone derivatives (2017), Eur. J. Med. Chem., 139, 214-221 .
[Ferraz 2016] Ferraz, M.J.; Marques, A.R.; Appelman, M.D.; Verhoek, M.; Strijland, A.; Mirzaian, M.; Scheij, S.; Ouairy, C.M.; Lahav, D.; Wisse, P.; Overkleeft, H.S.; Boot, R.G.; Aerts, J.M. Lysosomal glycosphingolipid catabolism by acid ceramidase formation of glycosphingoid bases during deficiency of glycosidases (2016), FEBS Lett., 590, 716-725 .